Target: VCP
Organism: Homo sapiens
Identifier: P55072
Protein name: Transitional endoplasmic reticulum ATPase

Regulation collected from pathway and interaction resources:
1. AMFR (E3 ubiquitin-protein ligase AMFR) activates VCP [BioGRID, DIP, ELM, HINT, HPRD, IntAct, Lit-BM-17, Wang; PMID 16987818, 17311810, 22328510, 16407162, 26712280, 21914798, 15331598, 16186510, 16275660, 21343306, 22119785, 17681147, 17872946, 18835813, 19828134, 20126661, 21636303, 23333620, 23383273, 26424800]
2. SELENOS (Selenoprotein S) activates VCP [BioGRID, HINT, SIGNOR; PMID 24700463, 15215856, 22119785, 24424410, 26504085, 29238611, 35271311]
3. UBXN8 (UBX domain-containing protein 8) inhibits VCP [HINT, IntAct, Lit-BM-17, SIGNOR; PMID 18775313, 21949850, 25078495, 29997244, 35271311, 26389662]
4. VCPIP1 (Deubiquitinating protein VCPIP1) activates VCP [BioGRID, HINT, HPRD, SIGNOR; PMID 24163436, 12473691, 19615732, 21811234, 23500464, 35271311]
5. AKT1 (RAC-alpha serine/threonine-protein kinase) activates VCP [PhosphoSite, SIGNOR, iPTMnet, phosphoELM; PMID 16027165, 16551632, 19335618]
6. PTPN3 (Tyrosine-protein phosphatase non-receptor type 3) inhibits VCP [DEPOD, HINT, HPRD, HPRD-phos, SIGNOR; PMID 10364224, 11087817, 15588985]
7. ATM (Serine-protein kinase ATM) acts on VCP [PhosphoSite, SPIKE, Sparser, iPTMnet; PMID 28451587, 16140914]
8. ATR (Serine/threonine-protein kinase ATR) acts on VCP [HPRD, PhosphoSite, SPIKE, Sparser, iPTMnet, phosphoELM; PMID 28451587, 18077418]
9. MAP3K3 (Mitogen-activated protein kinase kinase kinase 3) acts on VCP [PhosphoPoint, SPIKE; PMID 14743216, 17145710]
10. PRKDC (DNA-dependent protein kinase catalytic subunit) activates VCP [HPRD, PhosphoSite, SPIKE, iPTMnet, phosphoELM; PMID 16140914, 34680224]
11. CDK4 (Cyclin-dependent kinase 4) acts on VCP [PhosphoSite; PMID 29950310]
12. JAK2 (Tyrosine-protein kinase JAK2) acts on VCP [HPRD, PhosphoPoint; PMID 11087817]
13. METTL21C (Protein-lysine methyltransferase METTL21C) activates VCP [SIGNOR; PMID 29719249]
14. PBX1 (Pre-B-cell leukemia transcription factor 1) acts on VCP [SPIKE; PMID 17200190]
15. PTPRO (Receptor-type tyrosine-protein phosphatase O) inhibits VCP [SIGNOR; PMID 23533167]
16. SH2D2A (SH2 domain-containing protein 2A) acts on VCP [Lit-BM-17, REACH; PMID 15752563]
17. Signalling regulators without a cited paper, each activates VCP: ELF2 [Wang]
18. ELF2 (ETS-related transcription factor Elf-2) induces transcription of VCP [DoRothEA-A, ExTRI, GEREDB, HTRI, HTRIdb, SIGNOR, TRRUST, DoRothEA confidence A; PMID 17368566, 18544453]
19. PBX1 (Pre-B-cell leukemia transcription factor 1) induces transcription of VCP [ExTRI, GEREDB, Pavlidis2021, TFe, TRRUST, DoRothEA confidence A; PMID 17200190]
20. PBX2 (Pre-B-cell leukemia transcription factor 2) induces transcription of VCP [TRRUST, DoRothEA confidence D; PMID 19356220]
21. Transcription factors without a cited paper, each regulates transcription of VCP: E2F1 [PAZAR, RegNetwork, TRED, DoRothEA confidence A]; E2F4 [ARACNe-GTEx, PAZAR, RegNetwork, TRED, DoRothEA confidence A]
22. 49830260 inhibits VCP [SIGNOR; PMID 23316025]
23. 676352 inhibits VCP [SIGNOR; PMID 21383145]
24. 73051434 inhibits VCP [SIGNOR; PMID 26565666]
25. Methylation at Lys315 by METTL21C [SIGNOR; PMID 29719249]
26. Phosphorylation at Ser326 by ATM [PhosphoSite, Sparser; PMID 28451587]
27. Phosphorylation at Ser352 by AKT1 [PhosphoSite, SIGNOR, phosphoELM; PMID 16551632]
28. Phosphorylation at Thr509 by CDK4 [PhosphoSite]
29. Phosphorylation at Ser664 by CDK4 [PhosphoSite]
30. Phosphorylation at Ser746 by AKT1 [PhosphoSite, SIGNOR, phosphoELM; PMID 16551632]
31. Phosphorylation at Ser748 by AKT1 [PhosphoSite, SIGNOR, phosphoELM; PMID 16551632]
32. Phosphorylation at Ser784 by PRKDC [HPRD, PhosphoSite, phosphoELM]; ATR [HPRD, PhosphoSite, phosphoELM]
33. Dephosphorylation at Tyr796 by PTPN3 [HPRD, SIGNOR; PMID 10364224, 15588985]
34. Phosphorylation at Tyr796 by PTPN3 [SIGNOR; PMID 10364224]
35. Dephosphorylation at Tyr805 by PTPN3 [HPRD; PMID 10364224, 15588985]
36. Phosphorylation at Tyr805 by PTPN3 [SIGNOR; PMID 10364224]
37. Binding partners, no direction known: ADRB2 [BioGRID, InnateDB; PMID 27887991, 23798571]; ANKZF1 [ELM, Lit-BM-17; PMID 21896481, 21914798]; ASPSCR1 [HINT, HuRI, IntAct, Lit-BM-17; PMID 18775313, 22207755, 25078495, 26496610, 27762274, 29997244, 33961781, 35271311, 36656859, 21900206, 25416956, 31515488, 32296183, 32814053, 22350894, 23383273, 23443559, 26389662]; ATXN3 [BioGRID, ELM, HINT, HPRD, IntAct, LMPID, Lit-BM-17, SPIKE; PMID 12944474, 16525503, 14749733, 20414249, 25231079, 27762274, 28939772, 32814053, 16822850, 18199748, 19175675, 19843543, 22970133, 23383273, 27851749, 16713569]; BRCA1 [HINT, HPRD, SPIKE; PMID 10855792, 35271311, 16713569]; CEP19 [HuRI, IntAct; PMID 25416956, 32296183]; CFTR [HINT, SPIKE; PMID 17110338, 26618866, 29924966, 17145710]; DTNB [HuRI, IntAct; PMID 25416956, 31515488]; FAF1 [BioGRID, DIP, HINT, IntAct, Lit-BM-17; PMID 20057067, 22102026, 26842564, 21645854, 15743842, 18775313, 21739474, 23293021, 33961781, 21914798, 22350894, 23383273, 24885147, 26389662]; FAF2 [HINT, IntAct, Lit-BM-17; PMID 18711132, 18775313, 22119785, 25078495, 29997244, 35271311, 18835813, 22350894, 22466964, 23665563, 26389662]; GRB2 [IntAct, Lit-BM-17; PMID 25814554]; HDAC6 [BioGRID, HPRD; PMID 18261755, 27623077, 11689694]; HTT [HINT, IntAct; PMID 20126661, 23652004, 30069866, 32814053]; IL9R [NetPath, SPIKE, Wang; PMID 11086075]; LNX1 [HuRI, IntAct; PMID 25416956, 29892012, 32296183]; NDRG1 [HPRD, SPIKE; PMID 17220478, 17145710]; NFKBIA [BioGRID, HPRD, SPIKE; PMID 10930447, 9452483, 17145710]; NSFL1C [DIP, HINT, HPRD, IntAct, Lit-BM-17; PMID 21645854, 22466964, 26712280, 12810701, 16275660, 20414249, 21949850, 25078495, 25775548, 26496610, 27762274, 27913212, 29997244, 33961781, 35271311, 35552390, 12529442, 21900206, 25416956, 32814053, 12473691, 16234241, 18775313, 22350894, 23443559, 26389662, 27226613, 27785701]; NTAQ1 [HuRI, IntAct; PMID 25416956, 32296183]; NUB1 [HINT, LMPID; PMID 24019527, 24100225]; PLAA [HINT, HuRI, IntAct, Lit-BM-17; PMID 19887378, 35271311, 25416956, 32296183]; PSMA1 [HuRI, IntAct; PMID 25416956, 32296183]; PSMC1 [HPRD, IntAct; PMID 9452483, 32814053]; RHBDD1 [ELM, HINT, Lit-BM-17; PMID 27407164]; RNF19A [BioGRID, HPRD; PMID 16513638, 15456787]; RNF31 [HINT, InnateDB, LMPID, Lit-BM-17; PMID 24726327, 24461064]; RPL9P7 [HuRI, IntAct; PMID 25416956, 32296183]; SIK2 [HINT, IntAct, SPIKE; PMID 24129571, 32814053, 17145710]; SPRTN [ELM, HINT; PMID 23042605, 35469923]; SVIP [BioGRID, ELM, HINT, Lit-BM-17; PMID 21909394, 21914798, 24100225, 35271311, 17872946]
38. Binding partners, no direction known: SYVN1 [HINT, LMPID, Lit-BM-17; PMID 16186510, 16289116, 20414249, 24100225, 16822850, 17872946, 26424800]; TOMM34 [HPRD, Lit-BM-17; PMID 11913976]; TRAF6 [HINT, SPIKE; PMID 14743216, 17353931, 17145710]; UBC [BioGRID, HINT, SPIKE; PMID 11483959, 12938929, 12944474, 27407164, 27753622, 28190767, 34642328, 35271311, 36114200]; UBE4B [BioGRID, DIP, HINT, HPRD, SPIKE; PMID 21282470, 26712280, 14749733, 16525503, 20414249, 33961781, 12504083]; UBOX5 [HPRD, HuRI, IntAct; PMID 15189447, 25416956, 32296183]; UBXN1 [HINT, IntAct; PMID 15362974, 18775313, 21135095, 25416956]; UBXN10 [HINT, IntAct; PMID 18775313, 29997244]; UBXN2A [HINT, HuRI, IntAct, Lit-BM-17; PMID 27762274, 29997244, 33961781, 35271311, 21900206, 32296183, 32814053, 18775313, 23443559, 26389662]; UBXN2B [HINT, HPRD, HuRI, IntAct; PMID 17141156, 25775548, 29997244, 30344098, 33058883, 33961781, 35271311, 37264685, 25416956, 32296183]; UBXN4 [HINT, IntAct, Lit-BM-17; PMID 18775313, 25078495, 29997244, 35271311, 16968747, 19822669, 26389662]; UBXN6 [BioGRID, ELM, HINT, HPRD, IntAct, Lit-BM-17; PMID 26475856, 31847414, 21896481, 21914798, 18656546, 18775313, 19174149, 19275885, 25078495, 27762274, 29997244, 33961781, 35271311, 37945741, 32814053, 16807242, 22337587, 22350894, 23383273, 26186194, 26389662, 27913212]; UBXN7 [HINT, HuRI, IntAct; PMID 18775313, 22466964, 28274878, 33961781, 32296183]; VAMP2 [HINT, IntAct; PMID 27762274, 32814053]; VCF1 [HINT, HuRI, IntAct; PMID 26496610, 33961781, 25416956, 32296183, 32814053]; VCP [BioGRID, DIP, HINT, HPRD, IntAct, Lit-BM-17, NetPath; PMID 10350210, 12504076, 12807884, 18044963, 20512113, 26712278, 24055316, 26822609, 17346713, 21914798, 22270372, 24196964, 24610782, 26712280, 26818443, 26849035, 27714797, 27762274, 28274878, 29238611, 30591537, 31648844, 31701538, 33402676, 34262183, 34360842, 34405853, 34520757, 34765927, 35190543, 35430615, 35552390, 37264685, 37831771, 37945741, 38326645, 25416956, 16621797, 17525332, 23383273, 11086075]; WRN [BioGRID, HPRD, SPIKE; PMID 15037256, 17145710]; YOD1 [HINT, HuRI; PMID 19818707, 28244869]; YWHAZ [HINT, IntAct, Lit-BM-17, SPIKE; PMID 15161933, 21988832, 23383273]

Intercellular roles and location: ecm, extracellular, intracellular
NetPath pathways: Interleukin-9 (IL-9)